Foxd3 (MGI:MGI:1347473)
GO-CAM causal activity model. Organism: Mus musculus.

Annotated activities:
- Foxd3 acts causally upstream of or within cellular response to leukemia inhibitory factor [expression pattern: PMID 20439489]
- Foxd3 acts causally upstream of or within DNA-templated transcription [author statement supported by traceable reference: PMID 11684651]
- Foxd3 acts causally upstream of or within embryonic placenta development [mutant phenotype: PMID 16039639]
- Foxd3 acts causally upstream of or within trophectodermal cell differentiation [mutant phenotype: PMID 16039639]
- Foxd3 has transcription cis-regulatory region binding [direct assay: PMID 7958446]
Other statements:
- Foxd3 (part of transcription regulator complex) [author statement supported by traceable reference: PMID 11684651]